Curated chemical-gene interactions, Comparative Toxicogenomics Database (part 70 of 72)
Organism: Homo sapiens

- the compound results in increased positive regulation of inflammatory response, in Bronchi, Epithelial Cells, Cell Line (PMID 29781141, 33964422)
- the compound results in increased positive regulation of inflammatory response, in Bronchi, Epithelial Cells, Cell Line, Transformed (PMID 35798096)
- the compound results in increased positive regulation of inflammatory response, in Endothelium (PMID 34708887)
- Resveratrol inhibits the reaction [the compound results in increased positive regulation of inflammatory response], in Bronchi, Epithelial Cells, Cell Line (PMID 29781141)
- sulforaphane inhibits the reaction [[Tobacco Smoke Pollution co-treated with the compound] results in increased positive regulation of inflammatory response], in Bronchi, Epithelial Cells, Cell Line, Transformed (PMID 32387680)
- sulforaphane metabolite inhibits the reaction [[Tobacco Smoke Pollution co-treated with the compound] results in increased positive regulation of inflammatory response], in Bronchi, Epithelial Cells, Cell Line, Transformed (PMID 32387680)
- TAB2 mRNA promotes the reaction [[Air Pollutants results in increased abundance of the compound] which results in increased positive regulation of inflammatory response], in Lung, Epithelial Cells, Cell Line (PMID 34331613)
- [Tobacco Smoke Pollution co-treated with the compound] results in increased positive regulation of inflammatory response, in Bronchi, Epithelial Cells, Cell Line, Transformed (PMID 32387680)
- [[Vehicle Emissions results in increased abundance of Air Pollutants] which results in increased abundance of the compound] which results in increased positive regulation of interleukin-10 production, in Serum (PMID 28669936)
- [[Air Pollutants results in increased abundance of the compound] which results in increased positive regulation of interleukin-1 beta production] which results in increased secretion of IL1B protein, in Serum (PMID 39156153)
- the compound affects positive regulation of interleukin-6 production, in Lung, Epithelial Cells, Cell Line (PMID 23201440)
- [the compound results in increased positive regulation of interleukin-6 production] which results in increased secretion of IL6 protein, in Lymphocytes (PMID 29202419)
- [[Vehicle Emissions results in increased abundance of Air Pollutants] which results in increased abundance of the compound] which results in increased positive regulation of interleukin-6 production, in Serum (PMID 28669936)
- the compound affects positive regulation of interleukin-8 production, in Lung, Epithelial Cells, Cell Line (PMID 23201440)
- 2-(4-morpholinyl)-8-phenyl-4H-1-benzopyran-4-one inhibits the reaction [the compound results in increased positive regulation of leukocyte cell-cell adhesion], in U937 Cells, A549 Cells (PMID 29329563)
- 3-(4-methylphenylsulfonyl)-2-propenenitrile inhibits the reaction [the compound results in increased positive regulation of leukocyte cell-cell adhesion], in U937 Cells, A549 Cells (PMID 29329563)
- Acetylcysteine inhibits the reaction [the compound results in increased positive regulation of leukocyte cell-cell adhesion], in U937 Cells, A549 Cells (PMID 29329563)
- ICAM1 protein promotes the reaction [the compound results in increased positive regulation of leukocyte cell-cell adhesion], in U937 Cells, A549 Cells (PMID 29329563)
- the compound results in increased positive regulation of leukocyte cell-cell adhesion, in U937 Cells, A549 Cells (PMID 29329563)
- RELA protein promotes the reaction [the compound results in increased positive regulation of leukocyte cell-cell adhesion], in U937 Cells, A549 Cells (PMID 29329563)
- stattic inhibits the reaction [the compound results in increased positive regulation of leukocyte cell-cell adhesion], in U937 Cells, A549 Cells (PMID 29329563)
- the compound results in increased positive regulation of mitochondrial depolarization, in Lymphocytes, Mitochondria, Mitochondrial Membranes (PMID 29202419)
- the compound results in increased positive regulation of mitochondrial membrane permeability, in Endothelial Cells, Cell Line, Mitochondria (PMID 31273799)
- the compound results in decreased positive regulation of mitochondrial membrane potential, in Bronchi, Epithelial Cells, Cell Line (PMID 25533354)
- Dexamethasone inhibits the reaction [the compound results in increased positive regulation of myeloid dendritic cell activation], in Dendritic Cells (PMID 28463086)
- Dexamethasone inhibits the reaction [[the compound results in increased positive regulation of myeloid dendritic cell activation] which results in increased positive regulation of T cell proliferation], in CD4-Positive T-Lymphocytes (PMID 28463086)
- Dexamethasone inhibits the reaction [[the compound results in increased positive regulation of myeloid dendritic cell activation] which results in increased T-helper 17 cell lineage commitment], in CD4-Positive T-Lymphocytes (PMID 28463086)
- dihydroxy-vitamin D3 inhibits the reaction [the compound results in increased positive regulation of myeloid dendritic cell activation], in Dendritic Cells (PMID 28463086)
- dihydroxy-vitamin D3 inhibits the reaction [[the compound results in increased positive regulation of myeloid dendritic cell activation] which results in increased positive regulation of T cell proliferation], in CD4-Positive T-Lymphocytes (PMID 28463086)
- dihydroxy-vitamin D3 inhibits the reaction [[the compound results in increased positive regulation of myeloid dendritic cell activation] which results in increased T-helper 17 cell lineage commitment], in CD4-Positive T-Lymphocytes (PMID 28463086)
- dihydroxy-vitamin D3 inhibits the reaction [[[the compound results in increased positive regulation of myeloid dendritic cell activation] which results in increased T-helper 17 cell lineage commitment] which results in increased expression of and results in increased secretion of IFNG protein], in CD4-Positive T-Lymphocytes (PMID 28463086)
- dihydroxy-vitamin D3 inhibits the reaction [[[the compound results in increased positive regulation of myeloid dendritic cell activation] which results in increased T-helper 17 cell lineage commitment] which results in increased expression of and results in increased secretion of IL12B protein], in CD4-Positive T-Lymphocytes (PMID 28463086)
- dihydroxy-vitamin D3 inhibits the reaction [[[the compound results in increased positive regulation of myeloid dendritic cell activation] which results in increased T-helper 17 cell lineage commitment] which results in increased expression of and results in increased secretion of IL17A protein], in CD4-Positive T-Lymphocytes (PMID 28463086)
- dihydroxy-vitamin D3 inhibits the reaction [[[the compound results in increased positive regulation of myeloid dendritic cell activation] which results in increased T-helper 17 cell lineage commitment] which results in increased expression of and results in increased secretion of IL17F protein], in CD4-Positive T-Lymphocytes (PMID 28463086)
- dihydroxy-vitamin D3 inhibits the reaction [[[the compound results in increased positive regulation of myeloid dendritic cell activation] which results in increased T-helper 17 cell lineage commitment] which results in increased expression of CSF2 protein], in CD4-Positive T-Lymphocytes (PMID 28463086)
- dihydroxy-vitamin D3 inhibits the reaction [[[the compound results in increased positive regulation of myeloid dendritic cell activation] which results in increased T-helper 17 cell lineage commitment] which results in increased expression of GZMB protein], in CD4-Positive T-Lymphocytes (PMID 28463086)
- dihydroxy-vitamin D3 inhibits the reaction [[[the compound results in increased positive regulation of myeloid dendritic cell activation] which results in increased T-helper 17 cell lineage commitment] which results in increased expression of IL22 protein], in CD4-Positive T-Lymphocytes (PMID 28463086)
- dihydroxy-vitamin D3 inhibits the reaction [[[the compound results in increased positive regulation of myeloid dendritic cell activation] which results in increased T-helper 17 cell lineage commitment] which results in increased expression of IRF4 mRNA], in CD4-Positive T-Lymphocytes (PMID 28463086)
- dihydroxy-vitamin D3 inhibits the reaction [[[the compound results in increased positive regulation of myeloid dendritic cell activation] which results in increased T-helper 17 cell lineage commitment] which results in increased expression of KLRB1 protein], in CD4-Positive T-Lymphocytes (PMID 28463086)
- dihydroxy-vitamin D3 inhibits the reaction [[[the compound results in increased positive regulation of myeloid dendritic cell activation] which results in increased T-helper 17 cell lineage commitment] which results in increased expression of STAT3 mRNA], in CD4-Positive T-Lymphocytes (PMID 28463086)
- IL23A protein promotes the reaction [the compound results in increased positive regulation of myeloid dendritic cell activation], in Dendritic Cells (PMID 28463086)
- IL23A protein promotes the reaction [[the compound results in increased positive regulation of myeloid dendritic cell activation] which results in increased positive regulation of T-helper 17 cell lineage commitment], in CD4-Positive T-Lymphocytes (PMID 28463086)
- IL23A protein promotes the reaction [[[the compound results in increased positive regulation of myeloid dendritic cell activation] which results in increased positive regulation of T-helper 17 cell lineage commitment] which results in increased expression of ABCB1 mRNA], in CD4-Positive T-Lymphocytes (PMID 28463086)
- IL23A protein promotes the reaction [[[the compound results in increased positive regulation of myeloid dendritic cell activation] which results in increased positive regulation of T-helper 17 cell lineage commitment] which results in increased expression of IL17A mRNA], in CD4-Positive T-Lymphocytes (PMID 28463086)
- the compound results in increased positive regulation of myeloid dendritic cell activation, in Dendritic Cells (PMID 28463086)
- [the compound results in increased positive regulation of myeloid dendritic cell activation] which results in increased positive regulation of T cell proliferation, in CD4-Positive T-Lymphocytes (PMID 28463086)
- [the compound results in increased positive regulation of myeloid dendritic cell activation] which results in increased T-helper 17 cell lineage commitment, in CD4-Positive T-Lymphocytes (PMID 28463086)
- [[the compound results in increased positive regulation of myeloid dendritic cell activation] which results in increased T-helper 17 cell lineage commitment] which results in increased expression of ABCB1 mRNA, in CD4-Positive T-Lymphocytes (PMID 28463086)
- [[the compound results in increased positive regulation of myeloid dendritic cell activation] which results in increased T-helper 17 cell lineage commitment] which results in increased expression of and results in increased secretion of IFNG protein, in CD4-Positive T-Lymphocytes (PMID 28463086)
- [[the compound results in increased positive regulation of myeloid dendritic cell activation] which results in increased T-helper 17 cell lineage commitment] which results in increased expression of and results in increased secretion of IL12B protein, in CD4-Positive T-Lymphocytes (PMID 28463086)
- [[the compound results in increased positive regulation of myeloid dendritic cell activation] which results in increased T-helper 17 cell lineage commitment] which results in increased expression of and results in increased secretion of IL17A protein, in CD4-Positive T-Lymphocytes (PMID 28463086)
- [[the compound results in increased positive regulation of myeloid dendritic cell activation] which results in increased T-helper 17 cell lineage commitment] which results in increased expression of and results in increased secretion of IL17F protein, in CD4-Positive T-Lymphocytes (PMID 28463086)
- [[the compound results in increased positive regulation of myeloid dendritic cell activation] which results in increased T-helper 17 cell lineage commitment] which results in increased expression of CSF2 protein, in CD4-Positive T-Lymphocytes (PMID 28463086)
- [[the compound results in increased positive regulation of myeloid dendritic cell activation] which results in increased T-helper 17 cell lineage commitment] which results in increased expression of GZMB protein, in CD4-Positive T-Lymphocytes (PMID 28463086)
- [[the compound results in increased positive regulation of myeloid dendritic cell activation] which results in increased T-helper 17 cell lineage commitment] which results in increased expression of IL10 protein, in CD4-Positive T-Lymphocytes (PMID 28463086)
- [[the compound results in increased positive regulation of myeloid dendritic cell activation] which results in increased T-helper 17 cell lineage commitment] which results in increased expression of IL17A mRNA, in CD4-Positive T-Lymphocytes (PMID 28463086)
- [[the compound results in increased positive regulation of myeloid dendritic cell activation] which results in increased T-helper 17 cell lineage commitment] which results in increased expression of IL22 protein, in CD4-Positive T-Lymphocytes (PMID 28463086)
- [[the compound results in increased positive regulation of myeloid dendritic cell activation] which results in increased T-helper 17 cell lineage commitment] which results in increased expression of IRF4 mRNA, in CD4-Positive T-Lymphocytes (PMID 28463086)
- [[the compound results in increased positive regulation of myeloid dendritic cell activation] which results in increased T-helper 17 cell lineage commitment] which results in increased expression of KLRB1 protein, in CD4-Positive T-Lymphocytes (PMID 28463086)
- [[the compound results in increased positive regulation of myeloid dendritic cell activation] which results in increased T-helper 17 cell lineage commitment] which results in increased expression of STAT3 mRNA, in CD4-Positive T-Lymphocytes (PMID 28463086)
- acetovanillone inhibits the reaction [the compound results in increased positive regulation of NAD(P)H oxidase activity], in Synovial Membrane, Fibroblasts, Cells, Cultured (PMID 28495310)
- the compound results in increased positive regulation of NAD(P)H oxidase activity, in Synovial Membrane, Fibroblasts, Cells, Cultured (PMID 28495310)
- Resveratrol inhibits the reaction [the compound results in increased positive regulation of NAD(P)H oxidase activity], in Synovial Membrane, Fibroblasts, Cells, Cultured (PMID 28495310)
- the compound results in increased positive regulation of necrotic cell death, in Lung, Cell Line (PMID 30081072)
- 3-methyladenine inhibits the reaction [the compound results in increased positive regulation of NF-kappaB transcription factor activity], in Bronchi, Epithelial Cells, Cell Line (PMID 28867211)
- the compound affects positive regulation of NF-kappaB transcription factor activity, in Lung, Epithelial Cells, Cell Line (PMID 23201440)
- the compound results in increased positive regulation of NF-kappaB transcription factor activity, in Bronchi, Epithelial Cells, Cell Line (PMID 28867211)
- spautin-1 inhibits the reaction [the compound results in increased positive regulation of NF-kappaB transcription factor activity], in Bronchi, Epithelial Cells, Cell Line (PMID 28867211)
- the compound results in increased positive regulation of nitric oxide biosynthetic process, in A549 Cells (PMID 29374380)
- Acetylcysteine inhibits the reaction [the compound results in increased positive regulation of p38MAPK cascade], in Turbinates, Nasal Mucosa, Epithelial Cells, Cells, Cultured (PMID 32687961)
- MK 2206 inhibits the reaction [the compound results in increased positive regulation of p38MAPK cascade], in Turbinates, Nasal Mucosa, Epithelial Cells, Cells, Cultured (PMID 32687961)
- the compound results in increased positive regulation of p38MAPK cascade, in Lung, Epithelial Cells, Cell Line (PMID 23900936)
- the compound results in increased positive regulation of p38MAPK cascade, in Chorion, Cell Line, Tumor (PMID 29975000)
- the compound results in increased positive regulation of p38MAPK cascade, in A549 Cells (PMID 29374380)
- the compound results in increased positive regulation of p38MAPK cascade, in Synovial Membrane, Fibroblasts, Cells, Cultured (PMID 28495310)
- the compound results in increased positive regulation of p38MAPK cascade, in Turbinates, Nasal Mucosa, Epithelial Cells, Cells, Cultured (PMID 32687961)
- the compound results in increased positive regulation of p38MAPK cascade, in Neural Stem Cells, Cell Line, Tumor (PMID 34813867)
- [the compound results in increased positive regulation of p38MAPK cascade] which results in increased chemical synthesis of Dinoprostone, in Synovial Membrane, Fibroblasts, Cells, Cultured (PMID 28495310)
- Resveratrol inhibits the reaction [the compound results in increased positive regulation of p38MAPK cascade], in Synovial Membrane, Fibroblasts, Cells, Cultured (PMID 28495310)
- acetovanillone inhibits the reaction [the compound results in increased positive regulation of prostaglandin biosynthetic process], in Synovial Membrane, Fibroblasts, Cells, Cultured (PMID 28495310)
- acetovanillone inhibits the reaction [[the compound results in increased positive regulation of prostaglandin biosynthetic process] which results in increased chemical synthesis of Dinoprostone], in Synovial Membrane, Fibroblasts, Cells, Cultured (PMID 28495310)
- Acetylcysteine inhibits the reaction [the compound results in increased positive regulation of prostaglandin biosynthetic process], in Synovial Membrane, Fibroblasts, Cells, Cultured (PMID 28495310)
- Acetylcysteine inhibits the reaction [[the compound results in increased positive regulation of prostaglandin biosynthetic process] which results in increased chemical synthesis of Dinoprostone], in Synovial Membrane, Fibroblasts, Cells, Cultured (PMID 28495310)
- helenalin inhibits the reaction [the compound results in increased positive regulation of prostaglandin biosynthetic process], in Synovial Membrane, Fibroblasts, Cells, Cultured (PMID 28495310)
- helenalin inhibits the reaction [[the compound results in increased positive regulation of prostaglandin biosynthetic process] which results in increased chemical synthesis of Dinoprostone], in Synovial Membrane, Fibroblasts, Cells, Cultured (PMID 28495310)
- MAPK1 promotes the reaction [the compound results in increased positive regulation of prostaglandin biosynthetic process], in Synovial Membrane, Fibroblasts, Cells, Cultured (PMID 28495310)
- MAPK1 promotes the reaction [[the compound results in increased positive regulation of prostaglandin biosynthetic process] which results in increased chemical synthesis of Dinoprostone], in Synovial Membrane, Fibroblasts, Cells, Cultured (PMID 28495310)
- MitoTEMPO inhibits the reaction [the compound results in increased positive regulation of prostaglandin biosynthetic process], in Synovial Membrane, Fibroblasts, Cells, Cultured (PMID 28495310)
- MitoTEMPO inhibits the reaction [[the compound results in increased positive regulation of prostaglandin biosynthetic process] which results in increased chemical synthesis of Dinoprostone], in Synovial Membrane, Fibroblasts, Cells, Cultured (PMID 28495310)
- NCF1 promotes the reaction [the compound results in increased positive regulation of prostaglandin biosynthetic process], in Synovial Membrane, Fibroblasts, Cells, Cultured (PMID 28495310)
- NCF1 promotes the reaction [[the compound results in increased positive regulation of prostaglandin biosynthetic process] which results in increased chemical synthesis of Dinoprostone], in Synovial Membrane, Fibroblasts, Cells, Cultured (PMID 28495310)
- the compound results in increased positive regulation of prostaglandin biosynthetic process, in Synovial Membrane, Fibroblasts, Cells, Cultured (PMID 28495310)
- [the compound results in increased positive regulation of prostaglandin biosynthetic process] which results in increased chemical synthesis of Dinoprostone, in Synovial Membrane, Fibroblasts, Cells, Cultured (PMID 28495310)
- RELA promotes the reaction [the compound results in increased positive regulation of prostaglandin biosynthetic process], in Synovial Membrane, Fibroblasts, Cells, Cultured (PMID 28495310)
- RELA promotes the reaction [[the compound results in increased positive regulation of prostaglandin biosynthetic process] which results in increased chemical synthesis of Dinoprostone], in Synovial Membrane, Fibroblasts, Cells, Cultured (PMID 28495310)
- Resveratrol inhibits the reaction [the compound results in increased positive regulation of prostaglandin biosynthetic process], in Synovial Membrane, Fibroblasts, Cells, Cultured (PMID 28495310)
- Resveratrol inhibits the reaction [[the compound results in increased positive regulation of prostaglandin biosynthetic process] which results in increased chemical synthesis of Dinoprostone], in Synovial Membrane, Fibroblasts, Cells, Cultured (PMID 28495310)
- [Vehicle Emissions results in increased abundance of the compound] which results in increased positive regulation of prostaglandin secretion, in Bronchi, Epithelial Cells, Cell Line (PMID 30010986)
- [Acetylcysteine results in decreased abundance of Reactive Oxygen Species] inhibits the reaction [the compound results in increased positive regulation of protein import into nucleus], in Nasal Septum, Epithelium, Cell Line, Tumor (PMID 27246665)
- [Acetylcysteine results in decreased abundance of Reactive Oxygen Species] inhibits the reaction [[the compound results in increased positive regulation of protein import into nucleus] which affects the localization of NFE2L2 protein], in Nasal Septum, Epithelium, Cell Line, Tumor (PMID 27246665)
- the compound results in increased positive regulation of protein import into nucleus, in Endothelial Cells, Cell Line (PMID 30081072)
- the compound results in increased positive regulation of protein import into nucleus, in Keratinocytes, Cell Line (PMID 29103985)
- the compound results in increased positive regulation of protein import into nucleus, in Nasal Septum, Epithelium, Cell Line, Tumor (PMID 27246665)
- [the compound results in increased positive regulation of protein import into nucleus] which affects the localization of NFE2L2 protein, in Endothelial Cells, Cell Line (PMID 30081072)
- [the compound results in increased positive regulation of protein import into nucleus] which affects the localization of NFE2L2 protein, in Keratinocytes, Cell Line (PMID 29103985)
- [the compound results in increased positive regulation of protein import into nucleus] which affects the localization of NFE2L2 protein, in Nasal Septum, Epithelium, Cell Line, Tumor (PMID 27246665)
- [the compound results in increased positive regulation of protein import into nucleus] which affects the localization of RELA protein, in Endothelial Cells, Cell Line (PMID 30081072)
- [the compound results in increased positive regulation of protein import into nucleus] which affects the localization of RELA protein, in Keratinocytes, Cell Line (PMID 29103985)
- [Vehicle Emissions results in increased abundance of the compound] which results in increased positive regulation of protein import into nucleus, in Endothelial Cells, Cell Line (PMID 28264691)
- [[Vehicle Emissions results in increased abundance of the compound] which results in increased positive regulation of protein import into nucleus] which affects the localization of NFE2L2 protein, in Endothelial Cells, Cell Line (PMID 28264691)
- the compound results in increased positive regulation of protein localization to nucleus, in A549 Cells (PMID 29329563)
- [the compound results in increased positive regulation of protein localization to nucleus] which affects the localization of RELA protein, in A549 Cells (PMID 29329563)
- 2-(1,3-benzodioxol-5-yl)-N-(5-methyl-4-(1-(2-methylbenzoyl)-2,3-dihydroindol-5-yl)-1,3-thiazol-2-yl)acetamide inhibits the reaction [peoniflorin inhibits the reaction [the compound results in increased positive regulation of reactive oxygen species biosynthetic process]], in Bronchi, Cells, Cultured (PMID 38705442)
- acetovanillone inhibits the reaction [the compound results in increased positive regulation of reactive oxygen species biosynthetic process], in Synovial Membrane, Fibroblasts, Cells, Cultured (PMID 28495310)
- Acetylcysteine inhibits the reaction [the compound results in increased positive regulation of reactive oxygen species biosynthetic process], in Synovial Membrane, Fibroblasts, Cells, Cultured (PMID 28495310)
- [AHR results in increased positive regulation of reactive oxygen species biosynthetic process] promotes the reaction [the compound results in decreased expression of IL7R mRNA alternative form], in Bronchi, Cell Line (PMID 35303175)
- [Air Pollutants results in increased abundance of the compound] which results in increased positive regulation of reactive oxygen species biosynthetic process, in Bronchi, Epithelium, Cell Line, Tumor (PMID 28649040)
- [Air Pollutants results in increased abundance of the compound] which results in increased positive regulation of reactive oxygen species biosynthetic process, in Kidney, Kidney Tubules, Proximal, Cell Line (PMID 37263574)
- CAT protein inhibits the reaction [the compound results in increased positive regulation of reactive oxygen species biosynthetic process], in Cell Line, Tumor (PMID 35872226)
- chebulic acid inhibits the reaction [the compound results in increased positive regulation of reactive oxygen species biosynthetic process], in Alveolar Epithelial Cells, Cell Line, Tumor (PMID 28724416)
- diphenyleneiodonium inhibits the reaction [the compound results in increased positive regulation of reactive oxygen species biosynthetic process], in Alveolar Epithelial Cells, Cell Line, Tumor (PMID 28724416)
- hyperoside inhibits the reaction [the compound results in increased positive regulation of reactive oxygen species biosynthetic process], in HaCaT Cells, Mitochondria (PMID 38848825)
- MK 2206 inhibits the reaction [the compound results in increased positive regulation of reactive oxygen species biosynthetic process], in Turbinates, Nasal Mucosa, Epithelial Cells, Cells, Cultured (PMID 32687961)
- the compound results in increased positive regulation of reactive oxygen species biosynthetic process, in Bronchi, Epithelial Cells, Cell Line (PMID 25533354)
- the compound results in increased positive regulation of reactive oxygen species biosynthetic process, in Lung, Epithelial Cells, Cell Line, Tumor (PMID 25279798)
- the compound results in increased positive regulation of reactive oxygen species biosynthetic process, in Lung, Epithelial Cells, Cell Line (PMID 26303504)
- the compound results in increased positive regulation of reactive oxygen species biosynthetic process, in Macrophages, Cell Line (PMID 26303504)
- the compound results in increased positive regulation of reactive oxygen species biosynthetic process, in A549 Cells (PMID 29329563, 29374380)
- the compound results in increased positive regulation of reactive oxygen species biosynthetic process, in Alveolar Epithelial Cells, Cell Line, Tumor (PMID 28724416)
- the compound results in increased positive regulation of reactive oxygen species biosynthetic process, in Synovial Membrane, Fibroblasts, Cells, Cultured (PMID 28495310)
- the compound results in increased positive regulation of reactive oxygen species biosynthetic process, in Nasal Septum, Epithelium, Cell Line, Tumor (PMID 27246665)
- the compound results in increased positive regulation of reactive oxygen species biosynthetic process, in Turbinates, Nasal Mucosa, Epithelial Cells, Cells, Cultured (PMID 32687961)
- the compound results in increased positive regulation of reactive oxygen species biosynthetic process, in Bronchi, Cell Line (PMID 35303175)
- the compound results in increased positive regulation of reactive oxygen species biosynthetic process, in Cell Line, Tumor (PMID 35872226)
- the compound results in increased positive regulation of reactive oxygen species biosynthetic process, in Endothelium (PMID 34708887)
- the compound results in increased positive regulation of reactive oxygen species biosynthetic process, in Bronchi, Cells, Cultured (PMID 38705442)
- the compound results in increased positive regulation of reactive oxygen species biosynthetic process, in HaCaT Cells, Mitochondria (PMID 38848825)
- [the compound results in increased positive regulation of reactive oxygen species biosynthetic process] which results in increased abundance of Reactive Oxygen Species, in Lymphocytes, Mitochondria (PMID 29202419)
- [the compound results in increased susceptibility to Tobacco Smoke Pollution] which results in increased positive regulation of reactive oxygen species biosynthetic process, in Bronchi, Epithelial Cells, Cell Line, Transformed (PMID 32387680)
- peoniflorin inhibits the reaction [the compound results in increased positive regulation of reactive oxygen species biosynthetic process], in Bronchi, Cells, Cultured (PMID 38705442)
- Resveratrol inhibits the reaction [the compound results in increased positive regulation of reactive oxygen species biosynthetic process], in Synovial Membrane, Fibroblasts, Cells, Cultured (PMID 28495310)
- Rotenone inhibits the reaction [the compound results in increased positive regulation of reactive oxygen species biosynthetic process], in Alveolar Epithelial Cells, Cell Line, Tumor (PMID 28724416)
- sulforaphane inhibits the reaction [[Tobacco Smoke Pollution co-treated with the compound] results in increased positive regulation of reactive oxygen species biosynthetic process], in Bronchi, Epithelial Cells, Cell Line, Transformed (PMID 32387680)

Compound: Particulate Matter (MeSH D052638)
